Regulon: H16_A0970 regulon
Species: Ralstonia eutropha H16
Database: RegPrecise 3
Regulator family: GntR/MocR
Regulator locus tag: H16_A0970
Regulog: H16_A0970 - Ralstonia
Regulator type: Transcription factor
Size: 3 genes in 3 operons
Method: comparative genomics reconstruction; positions are relative to the first gene's start codon

Regulated operons:
- H16_A0970. Site: GCAGGCACACCGCG-(11)-ACCGGAACAGCCAT-(8)-AGCCCTGTTACGAT-(11)-GCTTCTGTATCTGT at -119 (score 14.3). Genes: H16_A0970: Transcriptional regulator, GntR family.
- h16_A0972. Site: ACAGATACAGAAGC-(11)-ATCGTAACAGGGCT-(8)-ATGGCTGTTCCGGT-(11)-CGCGGTGTGCCTGC at -582 (score 20). Genes: h16_A0972 (H16_A0972): putative FAD dependent oxidoreductase.
- h16_A0971. Site: ACAGATACAGAAGC-(11)-ATCGTAACAGGGCT-(8)-ATGGCTGTTCCGGT-(11)-CGCGGTGTGCCTGC at -143 (score 20). Genes: h16_A0971 (H16_A0971): hypothetical protein.
